7-cyano-7-deazaguanine biosynthesis in Nitrobacter winogradskyi (strain ATCC 25391 / DSM 10237 / CIP 104748 / NCIMB 11846 / Nb-255)

Class: Purine metabolism

Member: 7-cyano-7-deazaguanine synthase, gene queC (Nwi_1453), UniProt Q3SSM7, EC 6.3.4.20
  7-carboxy-7-carbaguanine + NH4(+) + 2 ATP => 7-cyano-7-carbaguanine + 2 AMP + 2 diphosphate + 2 H(+) [RHEA:27982]
  7-carboxy-7-carbaguanine + ATP + H(+) => 7-carboxyadenylyl-7-carbaguanine + diphosphate [RHEA:85175]
  7-carboxyadenylyl-7-carbaguanine + NH4(+) => 7-amido-7-carbaguanine + AMP + 2 H(+) [RHEA:85179]
  7-amido-7-carbaguanine + ATP => 7-iminomethyladenylyl-7-carbaguanine + diphosphate [RHEA:85183]
  7-iminomethyladenylyl-7-carbaguanine => 7-cyano-7-carbaguanine + AMP + H(+) [RHEA:85187]
  Cofactors: Zn(2+)
  Evidence for the pathway: by sequence model
